MNXR173102: isocitrate glyoxylate-lyase (succinate-forming)

Reaction: succinate (MNXM25) + glyoxylate (MNXM69) = D-erythro-isocitrate (MNXM3963)
Mass and charge balanced.
EC numbers: 4.1.3.1 (isocitrate lyase)

The same reaction in each source database:
- ModelSEED rxn15046 (isocitrate glyoxylate-lyase (succinate-forming); R00479): D-erythro-Isocitric acid = Succinate + Glyoxalate
